Pathway: protein lipoylation via endogenous pathway
Organism: Salinibacter ruber (strain DSM 13855 / M31)

Class: Protein modification

Sub-pathway: protein N(6)-(lipoyl)lysine from octanoyl-[acyl-carrier-protein]
Step 1 of 2: Octanoyltransferase, gene lipB (SRU_2551), UniProt Q2RZI1, EC 2.3.1.181
  octanoyl-[ACP] + L-lysyl-[protein] = N(6)-octanoyl-L-lysyl-[protein] + holo-[ACP] + H(+) [RHEA:17665]
  Location: Cytoplasm
  Evidence for the pathway: by sequence model
